Molybdopterin biosynthesis in Pyropia yezoensis (Susabi-nori) (Porphyra yezoensis)

Class: Cofactor biosynthesis

Member: Probable molybdopterin-synthase adenylyltransferase, gene moeB, UniProt Q1XDF1, EC 2.7.7.80
  [molybdopterin-synthase sulfur-carrier protein]-C-terminal Gly-Gly + ATP + H(+) = [molybdopterin-synthase sulfur-carrier protein]-C-terminal Gly-Gly-AMP + diphosphate [RHEA:43616]
  Location: Plastid, chloroplast
